4-deoxy-2-O-sulfo-beta-L-erythro-hex-4-enopyranuronosyl-(1,4)-D-N-sulfoglucosamine 6-O-sulfate (cpd34084) in ModelSEED biochemistry

formula C12H15NO19S3, charge -4, mass 573.426; SMILES O=C([O-])C1=C[C@H](O)[C@@H](OS(=O)(=O)[O-])[C@H](O[C@H]2[C@H](O)[C@@H](NS(=O)(=O)[O-])C(O)O[C@@H]2COS(=O)(=O)[O-])O1; InChIKey LRPGJWKAYQRIAQ-NODFLXBDSA-J

MetaCyc CPD-17701

Formed in:
- HEPARIN <=> 4-deoxy-2-O-sulfo-beta-L-erythro-hex-4-enopyranuronosyl-(1,4)-D-N-sulfoglucosamine 6-O-sulfate (rxn41732, EC 4.2.2.7)
Consumed in:
- H2O + 4-deoxy-2-O-sulfo-beta-L-erythro-hex-4-enopyranuronosyl-(1,4)-D-N-sulfoglucosamine 6-O-sulfate => Sulfate + H+ + 4-deoxy-beta-L-erythro-hex-4-enopyranuronosyl-(1,4)-D-N-sulfoglucosamine 6-O-sulfate (rxn47218)